Pathway figure: Known steps and key enzymes of each pathway in the production and cycling of DMSP and related compounds
Paper: Metagenomic Insights Into the Cycling of Dimethylsulfoniopropionate and Related Molecules in the Eastern China Marginal Seas. Delei Song, et al. Front Microbiol. 2020;11:157. PMC7039863, FIGURE 1
Possible Homo sapiens genes, matched automatically to the figure's text: SLTM, NDUFAF2, SGCG

Caption: The known steps and key enzymes of each pathway in the production and cycling of DMSP and related compounds. Colored arrows represent individual pathways. The known key enzymes of these pathways are indicated; blue color are largely bacterial whereas those in green are eukaryotic. For DMSP synthesis, the two major pathways are represented by a split arrow. DMS, dimethylsulfide; DMSP, dimethylsulfoniopropionate; DMSO, dimethyl sulfoxide; MMPA, methylmercaptopropionate; MeSH, methanethiol; Ddds, various DMSP lyases; L-Met, L-methionine; Alma1, DMSP lyases; DsyB, DSYB; TpMMT, methylthiohydroxybutryrate SAM-dependent methyltransferase; MmtN, Met-methylating enzymes; MddA, MeSH S-methyltransferase; DmoA, dimethylsulfide monooxgenase; MTO, MeSH oxidase; DdhA, dimethylsulfide dehydrogenase; Tmm, trimethylamine monooxygenase; DMSOR, dimethyl sulfoxide reductase; MegL, methionine γ-lyase; DmdA, DMSP demethylase; DmdB, MMPA-CoA ligase; DmdC, MMPA-CoA dehydrogenase; DmdD, methylthioacryloyl-CoA hydratase; AcuH, acryloyl-CoA hydratase.
